Leader-Sequences (cpd27400) in ModelSEED biochemistry

Synonyms: a leader sequence

MetaCyc Leader-Sequences

Formed in:
- H2O + Peptides-with-Leader-Sequence <=> Leader-Sequences + Peptides (rxn18115, EC 3.4.21.89)
- H2O + Archaeal-Preflagellins <=> Archaeal-Flagellins + Leader-Sequences (rxn23049, EC 3.4.23.52)
- Peptides-with-Leader-Sequence <=> Leader-Sequences (rxn27560, EC 3.4.21.89)
- H2O + Peptides-with-Leader-Sequence <=> Leader-Sequences + Peptides-holder (rxn41562, EC 3.4.21.89)